Organism: Escherichia coli str. K-12 substr. MG1655
Source: Abasy Atlas
Method: natural decomposition of the regulatory network into locally independent modules

Genes:
- murP: N-acetylmuramic acid PTS permease / anhydro-N-acetylmuramic acid permease
- murQ: N-acetylmuramic acid 6-phosphate etherase
- murR: MurR

Regulatory module: Module M5: carbohydrate metabolic process
Enriched processes: carbohydrate metabolic process (GO:0005975, q = 8.0e-03); peptidoglycan turnover (GO:0009254, q = 4.8e-02); regulation of carbohydrate catabolic process (GO:0043470, q = 2.1e-02); amino sugar catabolic process (GO:0046348, q = 2.1e-02); N-acetylmuramic acid catabolic process (GO:0097173, q = 3.5e-05)
